Oxytocin
KEGG compound C00746
Also called: Ocytocin; OT; OXT

## Properties
  Formula: C43H66N12O12S2
  Exact mass: 1006.4365
  Mol weight: 1007.19
  Sequence: Cys Tyr Ile Gln Asn Cys Pro Leu Gly (Disulfide bridge: 1-6)
  Type: Peptide
  Organism: Homo sapiens

## Classification
  Compounds with biological roles > Hormones and transmitters > Peptide hormones > Oxytocin
  Bioactive peptides > Pituitary hormones > Posterior pituitary hormone
  Animal drugs in Japan > 94  Agents for breeding > 942  Oxytocics > 9422  Posterior pituitary hormone and preparations

## Comment
  Same as: D00089

## Cross-references
  CAS: 50-56-6
  PubChem: 4008
  ChEBI: 7872
  NIKKAJI: J1.360I
